MNXR111536: (4Z,7Z,10Z,13Z,16Z)-docosapentaenoyl-CoA:acetyl-CoA C-acyltransferase

Reaction: acetyl-CoA + (4Z,7Z,10Z,13Z,16Z)-docosapentaenoyl-CoA = CoA + 3-oxo-(6Z,9Z,12Z,15Z,18Z)-tetracosapentaenoyl-CoA
Mass and charge balanced.
Compounds:
- acetyl-CoA (MNXM1104266; chebi:57288), C23H34N7O17P3S, charge -4, SMILES CC(=O)SCCNC(=O)CCNC(=O)[C@H](O)C(C)(C)COP(=O)([O-])OP(=O)([O-])OC[C@H]1O[C@@H](N2C=NC3=C2N=CN=C3N)[C@H](O)[C@@H]1OP(=O)([O-])[O-]
- (4Z,7Z,10Z,13Z,16Z)-docosapentaenoyl-CoA (MNXM1106061; chebi:76368), C43H64N7O17P3S, charge -4, SMILES CCCCC/C=C\C/C=C\C/C=C\C/C=C\C/C=C\CCC(=O)SCCNC(=O)CCNC(=O)[C@H](O)C(C)(C)COP(=O)([O-])OP(=O)([O-])OC[C@H]1O[C@@H](N2C=NC3=C2N=CN=C3N)[C@H](O)[C@@H]1OP(=O)([O-])[O-]
- CoA (MNXM727276; chebi:57287), C21H32N7O16P3S, charge -4, SMILES CC(C)(COP(=O)([O-])OP(=O)([O-])OC[C@H]1O[C@@H](N2C=NC3=C2N=CN=C3N)[C@H](O)[C@@H]1OP(=O)([O-])[O-])[C@@H](O)C(=O)NCCC(=O)NCCS
- 3-oxo-(6Z,9Z,12Z,15Z,18Z)-tetracosapentaenoyl-CoA (MNXM739237; chebi:76367), C45H66N7O18P3S, charge -4, SMILES CCCCC/C=C\C/C=C\C/C=C\C/C=C\C/C=C\CCC(=O)CC(=O)SCCNC(=O)CCNC(=O)[C@H](O)C(C)(C)COP(=O)([O-])OP(=O)([O-])OC[C@H]1O[C@@H](N2C=NC3=C2N=CN=C3N)[C@H](O)[C@@H]1OP(=O)([O-])[O-]
EC numbers: 2.3.1.16 (acetyl-CoA C-acyltransferase); 2.3.1.176 (propanoyl-CoA C-acyltransferase)

The same reaction in each source database:
- KEGG R07953 ((4Z,7Z,10Z,13Z,16Z)-docosapentaenoyl-CoA:acetyl-CoA C-acyltransferase): (4Z,7Z,10Z,13Z,16Z)-Docosapentaenoyl-CoA + Acetyl-CoA <=> CoA + (6Z,9Z,12Z,15Z,18Z)-3-Oxotetracosapentaenoyl-CoA
- MetaCyc RXN-17116: (4Z,7Z,10Z,13Z,16Z)-docosapentaenoyl-CoA + acetyl-CoA <= (6Z,9Z,12Z,15Z,18Z)-3-oxotetracosapentaenoyl-CoA + coenzyme A
- Rhea 39147: 3-oxo-(6Z,9Z,12Z,15Z,18Z)-tetracosapentaenoyl-CoA + CoA = (4Z,7Z,10Z,13Z,16Z)-docosapentaenoyl-CoA + acetyl-CoA
- ModelSEED rxn07743 (R07953): Acetyl-CoA + (4Z,7Z,10Z,13Z,16Z)-Docosapentaenoyl-CoA = CoA + (6Z,9Z,12Z,15Z,18Z)-3-Oxotetracosapenta-6,9,12,15,18-enoyl-CoA
